Adrenergic beta-Antagonists
Rattus norvegicus, Comparative Toxicogenomics Database, MeSH D000319

Interactions in context:
- UGT1A6 gene polymorphism affects the metabolism of Adrenergic beta-Antagonists (PMID 9429234)
- UGT1A6 protein results in increased metabolism of Adrenergic beta-Antagonists (PMID 9429234)

Effects on cell and tissue processes:
- Adrenergic beta-Antagonists inhibits the reaction [Octopamine results in increased lipid catabolic process], in Adipocytes, White (PMID 10344530)
